Pathway figure: Pathway analysis (a) alanine, aspartate, and glutamate metabolism and (b) phenylalanine, tyrosine, and tryptophan biosynthesis (shikimate pathway)
Paper: Metabolomics of sorghum roots during nitrogen stress reveals compromised metabolic capacity for salicylic acid biosynthesis. Amy M. Sheflin, et al. Plant Direct. 2019 Mar;3(3):e00122. PMC6508800, F4

Caption: Pathway analysis (a) alanine, aspartate, and glutamate metabolism and (b) phenylalanine, tyrosine, and tryptophan biosynthesis (shikimate pathway). Metabolites detected during metabolomics analysis have peak intensities presented as bar graphs overlaid on the pathway map. Peak intensity reflects the semiquantitative nature of the nontargeted approach used for this global metabolite analysis. Statistical significance when using a nonparametric factorial ANOVA test (Supporting Information ) is denoted as follows: *significant by date, **significant by treatment and date but not the interaction, ***significant by date treatment interaction (p < 0.05). Dark green = July high N; Dark purple = September high N; Light green = July low N; Light purple = September low N
